Organism: Rattus norvegicus
Source: PhosphoSitePlus regulatory sites

Modified sites with a known effect (6):
- S21 phosphorylation: APPMRNTsTMIGAGS | function: molecular association, regulation | protein binding: NCK1 (disrupted) | PMID 10805734
- T84 phosphorylation: LPSDFEHtIHVGFDA | domain PBD | function: enzymatic activity, inhibited | note: prevents activation by Cdc42 | PMID 14707132
- S144 phosphorylation: SNSQKYMsFTDKSAE | function: enzymatic activity, induced | PMID 11278486
- S149 phosphorylation: YMSFTDKsAEDYNSS | function: enzymatic activity, induced | PMID 11278486
- T211 phosphorylation: VIEPLPVtPTRDVAT | function: intracellular localization | process: cytoskeletal reorganization | note: during mitosis | PMID 12176334
- T422 phosphorylation: PEQSKRStMVGTPYW | domain Pkinase | function: molecular association, regulation; enzymatic activity, induced | process: cytoskeletal reorganization | protein binding: N-WASP (induced) | PMID 11278486; 28972183

Protein: Pak1 (p21 (RAC1) activated kinase 1)
Protein type: EC 2.7.11.1; KINASE; Kinase, protein; Protein kinase, STE; Protein kinase, Ser/Thr (non-receptor)
UniProt: P35465
